Trim13: innate immunity interactions
Curated in InnateDB. Organism: Mus musculus.

Trim13 interacts with Cebpd (physical association; Trim13 dna). chromatin immunoprecipitation array, macrophage, bone marrow, PMID 19270711